TDRD7 (Homo sapiens): relations recorded in Comparative Toxicogenomics Database

TDRD7 is affected by (-)-epigallocatechin 3-gallate [PMID 22079256]; 2-methylcholine [PMID 21179406]; 5-aza-2'-deoxycytidine [PMID 23300844]; Arsenic Trioxide [PMID 20458559]; FR900359 [PMID 37730182]; Resveratrol [PMID 23557933]; S-(1,2-dichlorovinyl)-L-cysteine [PMID 35811015]; all-trans-retinoic acid [PMID 20488242, 21934132, 23724009, 33167477]; alpha phellandrene [PMID 25075043]; atrazine [PMID 22378314]; benzo[a]pyrene [PMID 27901495]; caffeine [PMID 35688186]; carbamazepine [PMID 24752500]; cisplatin [PMID 23300844]; copper(II) sulfate [PMID 19549813]; diclofenac [PMID 24752500]; entinostat [PMID 27188386]; graphene oxide [PMID 33219560, 33219571]; hydrogen peroxide [PMID 20044591]; lipopolysaccharide [PMID 35811015]; methylmercury chloride [PMID 23179753, 27188386, 28001369]; nickel atom [PMID 25583101]; paracetamol [PMID 21420995]; potassium chromate [PMID 22079256]; quercetin [PMID 21632981].
TDRD7 is affected by silicon dioxide [PMID 25351596]; thimerosal [PMID 27188386]; trichostatin A [PMID 15901671, 24935251]; urethane [PMID 28818685]; valproic acid [PMID 15901671, 19101580, 23179753, 24935251, 25979313, 27188386 and 1 more]; vorinostat [PMID 27188386].